A pathway in Homo sapiens.

How the pathway is wired (the order is not curated; it follows the arrows of the diagram):
1. KE231: Decreased, PPAR-alpha activation -- [PPAR-alpha pathway]
2. KE231: Decreased, PPAR-alpha activation -- [PPAR signaling]
3. KE231: Decreased, PPAR-alpha activation leads to KE140: Decreased, HSD17B10 expression
4. KE140: Decreased, HSD17B10 expression leads to KE8: Decreased, 3-hydroxyacyl-CoA dehydrogenase type-2 activity
5. KE8: Decreased, 3-hydroxyacyl-CoA dehydrogenase type-2 activity leads to KE179: Decrease, Fatty acid beta-oxidation
6. KE179: Decrease, Fatty acid beta-oxidation -- [Fatty acid beta-oxidation]
7. KE179: Decrease, Fatty acid beta-oxidation leads to KE327: Accumulation, Fatty acid
8. KE327: Accumulation, Fatty acid -- [Fatty acid beta-oxidation]
9. KE327: Accumulation, Fatty acid -- [Fatty acid biosynthesis]
10. KE327: Accumulation, Fatty acid -- [Fatty acid transporters]
11. KE327: Accumulation, Fatty acid leads to KE459: Increase, Liver steatosis
12. KE459: Increase, Liver steatosis -- [Fatty acid beta-oxidation]
13. KE459: Increase, Liver steatosis -- [Lipid metabolism pathway]
14. KE459: Increase, Liver steatosis -- [Fatty acid transporters]
15. KE459: Increase, Liver steatosis -- [Fatty acid and lipoprotein transport in hepatocytes]
16. KE232: Decreased, PPAR-beta activation -- [PPAR signaling]
17. KE232: Decreased, PPAR-beta activation leads to KE140: Decreased, HSD17B10 expression
18. KE233: Decreased, PPAR-gamma activation -- [PPAR signaling]
19. KE233: Decreased, PPAR-gamma activation leads to KE140: Decreased, HSD17B10 expression

This is the pathway: Peroxisomal fatty acid Beta-Oxidation inhibition leading to steatosis
Homo sapiens pathway, WikiPathways WP5654
Classified as: liver disease pathway; hepatocyte

Molecular Adverse Outcome Pathway for AOP 36, "Peroxisomal Fatty Acid Beta-Oxidation Inhibition Leading to Steatosis". Key Event nodes and the relationships between them are from AOP-Wiki RDF 97191db (2026-08-01); the green pathway nodes are the molecular pathways mapped to each Key Event and approved in the molAOP Builder (snapshot 2026-08-13).

Linked pathways: Fatty acid and lipoprotein transport in hepatocytes; Fatty acid transporters; PPAR-alpha pathway; PPAR signaling; Fatty acid beta-oxidation; Fatty acid biosynthesis; Lipid metabolism pathway
Notes on components:
- [Fatty acid and lipoprotein transport in hepatocytes]: molAOP Builder mapping: medium confidence, causative connection; assessment relationship=causative, basis=likely, specificity=includes, coverage=keysteps; approved 2026-07-29T16:50:50.246329
- [Fatty acid transporters]: molAOP Builder mapping: medium confidence, undefined connection; assessment relationship=None, basis=None, specificity=None, coverage=None; approved 2026-04-12T16:58:33.573911
- [PPAR-alpha pathway]: molAOP Builder mapping: high confidence, causative connection; assessment relationship=causative, basis=known, specificity=specific, coverage=complete; approved 2026-07-29T16:51:24.931787
- [PPAR signaling]: molAOP Builder mapping: high confidence, causative connection; assessment relationship=causative, basis=known, specificity=includes, coverage=keysteps; approved 2026-07-29T16:51:24.931641
- [PPAR signaling]: molAOP Builder mapping: high confidence, causative connection; assessment relationship=causative, basis=known, specificity=includes, coverage=keysteps; approved 2026-07-29T16:51:24.931715
- [Fatty acid beta-oxidation]: molAOP Builder mapping: high confidence, causative connection; assessment relationship=causative, basis=known, specificity=specific, coverage=complete; approved 2026-07-29T16:51:24.931999
- [Fatty acid biosynthesis]: molAOP Builder mapping: medium confidence, causative connection; assessment relationship=causative, basis=possible, specificity=includes, coverage=minor; approved 2026-07-29T16:51:24.931128
- [Lipid metabolism pathway]: molAOP Builder mapping: high confidence, other connection; assessment relationship=None, basis=None, specificity=None, coverage=None; approved 2026-04-12T16:58:26.778742
- [Fatty acid transporters]: molAOP Builder mapping: medium confidence, causative connection; assessment relationship=causative, basis=likely, specificity=includes, coverage=keysteps; approved 2026-07-29T16:51:24.931048
- [Fatty acid beta-oxidation]: molAOP Builder mapping: high confidence, causative connection; assessment relationship=causative, basis=known, specificity=includes, coverage=keysteps; approved 2026-07-29T16:51:24.931201
- [Fatty acid beta-oxidation]: molAOP Builder mapping: medium confidence, undefined connection; assessment relationship=None, basis=None, specificity=None, coverage=None; approved 2026-04-12T16:58:52.473186
- [PPAR signaling]: molAOP Builder mapping: high confidence, causative connection; assessment relationship=causative, basis=known, specificity=includes, coverage=keysteps; approved 2026-07-29T16:51:24.931560
References:
- Martens M et al. (2022) Providing Adverse Outcome Pathways from the AOP-Wiki in a Semantic Web Format to Increase Usability and Accessibility of the Content Appl In Vitro Toxicol. PMID 35388368
- Martens M et al. (2018) Introducing WikiPathways as a Data-Source to Support Adverse Outcome Pathways for Regulatory Risk Assessment of Chemicals and Nanomaterials Front Genet. PMID 30622555